Curated chemical-gene interactions, Comparative Toxicogenomics Database
Organism: organism not stated

Interactions in context:
- CYP2C55 protein results in increased chemical synthesis of the compound (PMID 20371638)

Compound: 19-hydroxy-5,8,11,14-eicosatetraenoic acid (MeSH C055986)
